Pathway figure: Proteomic analysis of heart failure hospitalization among patients with chronic kidney disease: The Heart and Soul Study
Paper: Proteomic analysis of heart failure hospitalization among patients with chronic kidney disease: The Heart and Soul Study. Ruth F. Dubin, et al. PLoS One. 2018;13(12):e0208042. PMC6296511, Fig 3
Text mining of the figure suggests these Homo sapiens genes: F2R, F3, SERPIND1, CPB2, F7, F10, F2, F5, F9, THBD, SERPINC1, A2M, PROC, SERPINE1, SERPINA1, PROS1, PLAT, PLAU, PLAUR, F12, PLG, KLKB1, SERPINF2, KNG1, BDKRB1, CFI, CLU, C6, C7, C8G, C9, MASP1, C3, MASP2, C4B, C2, C1QA, C1QB, C4A, C3AR1, CR2, SERPING1, CR1, TFPI, C1S

Caption: The Coagulation and Complement pathway is shown in this diagram, (source: https://www.wikipathways.org/index.php/Pathway:WP558.) Colored boxes represent results from random forest survival analyses. Gray boxes represent proteins associated with heart failure when the full sample was analyzed. Green boxes represent proteins that were associated with HF after analysis of the non-CKD sub-group. Yellow boxes represent proteins associated with HF after analysis of the CKD sub-group, including F7(Coagulation factor VII precursor), SERPINA1(Alpha-1-antitrypsin precursor), PROS1(Vitamin K dependent protein S precursor), PLAUR(Urokinase plasminogen activator surface receptor), KLKB1(Plasma kallikrein precursor), Complement(C)6, C7, C8-gamma chain, C9. Coagulation factors 3, 8, 12 and MASP2 were not measured.
